Pathway: Luminal Breast Cancer
Organism: Homo sapiens
SIGNOR pathway: SIGNOR-LBCView

Breast cancer is the most frequently occurring cancer in women in the developed world, with oestrogen receptor (ER)-positive disease representing around two- thirds of all cases. In this model we focus on ER-positive/HER2- negative breast cancer who results from mutations in four main signalling pathways: 1)PI3K/AKT/mTOR pathway; 2)cyclin D1 complex/Rb/E2F pathway; 3)TP53/MDM2 pathway; and 4) FGFR1 pathway. Genes from the PI3K/AKT/mTOR pathway are the most frequently mutated in luminal breast cancer; PI3K mutations are the most prevalent mutations and are identified in around 40% of cases; In luminal tumours, inhibition of the Rb protein is mediated through CCND1 (the gene coding for cyclin D1) or CDK4 amplification or overexpression, or loss of the endogenous CDK inhibitors (CDKN2A), these muatations prevent the inactivation of the E2F transcription factor, thus leading to cell cycle progression from G1 to S phase. The TCGA showed amplification of CCND1 in 29% of patients with luminal A tumours and in 58% of patients with luminal B tumours. Moreover, two-thirds of luminal B tumours may have defective p53 pathways, either through TP53 mutations or MDM2 amplification. Finally, FGFR signalling through FGF ligand dependent or independent activation has been implicated in oncogenesis, angiogenesis and treatment resistance in various tumour types. Indeed, FGFR1 amplification has been found in up to 10% of breast cancer tumours.

Causal relations, from stimulus to outcome:
1. INSR (Insulin receptor) up-regulates the activity of INSR by phosphorylation at Tyr1190 (DIYETDYyRKGGKGL), Tyr1361 (SYEEHIPyTHMNGGK), Tyr1185 (FGMTRDIyETDYYRK), Tyr1189 (RDIYETDyYRKGGKG), Tyr992 (DGPLGPLyASSNPEY), Tyr1355 (SLGFKRSyEEHIPYT), Tyr999 (YASSNPEyLSASDVF), Tyr1011 (DVFPCSVyVPDEWEV).
  Evidence (PMID 2449432; in vitro): We identified the major autophosphorylation sites in the insulin receptor and correlated their phosphorylation with the phosphotransferase activity of the receptor on synthetic peptides. We conclude that 1) autophosphorylation of the insulin receptor begins by phosphorylation of Tyr-1146 and either Tyr-1150 or Tyr-1151;
  Evidence (PMID 3166375; in vitro): This approach revealed that insulin stimulates autophosphorylation of the insulin-receptor beta-subunit in vitro on at least seven tyrosine residues distributed among three distinct domainsAt least two further tyrosine residues appeared to be phosphorylated after those in domains 2 and 3. These residues probably residue within a domain lying in close proximity to the inner face of the plasma membrane containing tyrosines 953, 960 and 972
2. INSR down-regulates the activity of PTEN by phosphorylation at Tyr27 (GFDLDLTyIYPNIIA), Tyr174 (TIPSQRRyVYYYSYL).
  Evidence (PMID 23995781; in vitro): Our results show that the kinase region of IRβ subunit physically binds to PTEN and phosphorylates on Y27 and Y174. In the current study, we discovered that IR also downregulates PTEN through tyrosine phosphorylation and suggest that Y27 and 174 are the two key tyrosines.
3. INSR up-regulates the activity of IRS1 by phosphorylation at Tyr612 (TLHTDDGyMPMSPGV), Tyr632 (GRKGSGDyMPMSPKS), Tyr989 (VPSSRGDyMTMQMSC), Tyr896 (EPKSPGEyVNIEFGS), Tyr941 (EETGTEEyMKMDLGP), Tyr465 (GEEELSNyICMGGKG), Tyr1229 (SSEDLSAyASISFQK).
  Evidence (PMID 7651388; Cricetulus griseus, CHO cell): Therefore, during insulin stimulation irs-1 undergoes tyrosine phosphorylation, and a portion of tyrosine phosphorylated irs-1 associated with the insulin receptor. The insulin receptor substrate-1 (irs-1) is rapidly phosphorylated on several tyrosine residues by the activated insulin receptor. Insulin signals are mediated through tyrosine phosphorylation of specific proteins such as insulin receptor substrate 1 (irs-1) and shc by the activated insulin receptor (ir).
  Evidence (PMID 11416002; Rattus norvegicus): All known IRS proteins contain multiple YXXM motifs that upon phosphorylation by activated insulin re- ceptors Tyr(612) and Tyr(632) in human insulin receptor substrate-1 are important for full activation of insulin-stimulated phosphatidylinositol 3-kinase activity and translocation of GLUT4 in adipose cells
  Evidence (PMID 7651388; Rattus norvegicus, adipocyte): All known IRS proteins contain multiple YXXM motifs that upon phosphorylation by activated insulin receptors A previous study using phosphopeptides suggested that tyrosine-phosphorylated YXXM motifs at positions 608 and 939 in rat IRS-1 bind with high affinity to SH2 domains of p85, and motifs at positions 460 and 987 bind with lower affinity (10).
  Evidence (PMID 12220227; Homo sapiens): Here we show that stimulation by insulin of freshly isolated primary adipocytes resulted in the expected rapid tyrosine phosphorylation of the insulin receptor, IRS-1 and IRS-3. Inhibition of PI 3-kinase enhanced the insulin-stimulated phosphorylation of IRS-1 on (i) Tyr(612) and Tyr(941) (p85 binding sites), concomitant with an increased association of the p85 subunit of PI 3-kinase; (ii) Tyr(896) (a Grb2 binding site); and (iii) Tyr(1229) (an SHP-2 binding site), although little or no binding of SHP-2 to IRS-1 was detectable under any conditions.
4. INSR up-regulates the activity of FRS2 by phosphorylation.
  Evidence (PMID 10650943; Homo sapiens): We found that insulin receptor can directly phosphorylate FRS2.
5. CDKN2A (Cyclin-dependent kinase inhibitor 2A) down-regulates the activity of CyclinD/CDK4 (complex) by binding.
  Evidence (PMID 8891723; Homo sapiens): The first group, including p16ink4a, p15ink4b,p18ink4cand p19ink4d, is specific for the g1 cdks,cdk4and cdk6, inhibiting the kinase activity of cyclin d/cdk4-cdk6 complexes on prb.
  Evidence (PMID 11154267; Homo sapiens): Overexpression of p16INK4a in cells with functional pRb results in inhibition of both Cdk4- and Cdk6-associated kinase activity and pRb phosphorylation, with subsequent cell cycle arrest (46, 50). In addition, inhibition of D cyclin-Cdk4 complex formation by p16INK4a prevents sequestration of p21Cip1 and p27Kip1 by these complexes in early G1, leading to suppression of cyclin E-Cdk2 activity
6. CDKN2A down-regulates Proliferation (phenotype) (indirect).
  Evidence (PMID 7972006; Homo sapiens, carcinoma cell): Transfection of the p16INK4 cDNA expression vector into carcinoma cells inhibits their colony-forming efficiency and the p16INK4 expressing cells are selected against with continued passage in vitro. These results are consistent with the hypothesis that p16INK4 is a tumor-suppressor protein and that genetic and epigenetic abnormalities in genes controlling the G1 checkpoint can lead to both escape from senescence and cancer formation.
7. IRS1 (Insulin receptor substrate 1) up-regulates the activity of PIK3CA by binding.
  Evidence (PMID 20966354; Homo sapiens): Irs proteins are capable of both regulating and activating pi3k, depending on the cell of origin.
8. IRS1 up-regulates the activity of GRB2 by binding.
  Evidence (PMID 11259577; Homo sapiens, brown adipose tissue): Association ofinsulinreceptor substrate 1 (irs-1) y895 with grb-2 mediates theinsulinsignaling involved in irs-1-deficient brown adipocyte mitogenesis.
9. PTEN (Phosphatidylinositol 3,4,5-trisphosphate 3-phosphatase and dual-specificity protein phosphatase PTEN) up-regulates the activity of PTEN by dephosphorylation at Thr382 (DHYRYSDtTDSDPEN), Ser380 (EPDHYRYsDTTDSDP), Thr383 (HYRYSDTtDSDPENE).
  Evidence (PMID 22413754; Homo sapiens): Overall, our results suggest that PTEN autodephosphorylation may be a critical event in this process; thus a major protein substrate for PTEN may be PTEN itself. Various studies have demonstrated that PTEN is itself a phosphoprotein, and that the major sites of phosphorylation are found in an acidic stretch (DHYRYSDTTDSDPENE) near the C-terminus [1]. This prompted us to consider whether PTEN may autodephosphorylate these sites
10. PTEN down-regulates the activity of IRS1 by dephosphorylation at Ser307 (TRRSRTEsITATSPA).
  Evidence (PMID 25645159; Mus musculus): In contrast, IRS-1 level were significantly decreased and phosphorylation of IRS-1 at Ser 307 was strongly enhanced by PTEN knockdown, suggesting that both reduction in IRS-1 level and increase in IRS-1 phosphorylation at Ser307 upon HCV infection occurred in a PTEN dependent manner. In contrast, IRS-1 level were significantly decreased and phosphorylation of IRS-1 at Ser-307 was strongly enhanced by PTEN knockdown, suggesting that both reduction in IRS-1 level and increase in IRS-1 phosphorylation at Ser307 upon Hepatitis C virus infection occurred in a PTEN-dependent manner.
11. PTEN down-regulates the activity of AKT (protein family) (indirect).
  Evidence (PMID 19903340; Homo sapiens, DU-145 cell): PTEN-mediated suppression of the PI3K/AKT pathway is well established, accumulating evidence suggests that nuclear PTEN also plays a critical role in tumor suppression
  Evidence (PMID 20596030; Homo sapiens, leukemia cell): Exposure of eol-1r cells to imatinib failed to dephosphorylate akt, erk and stat5, although pdgfralpha was effectively inactivated. The forced expression of pten negatively regulated these signal pathways and sensitized eol-1r cells to imatinib.
12. PTEN down-regulates the activity of PIK3CA (indirect).
  Evidence (PMID 18794881; Homo sapiens): The pten tumour suppressor is a lipid and protein phosphatase that inhibits phosphoinositide 3-kinase (pi3k)-dependent by dephosphorylating phosphatidylinositol 3,4,5-trisphosphate (ptdinsp(3)).
13. FRS2 (Fibroblast growth factor receptor substrate 2) up-regulates the activity of GRB2 by binding.
  Evidence (PMID 9182757; Rattus norvegicus, L-6 myoblast cell): In this report, we demonstrate that FGF stimulation induces tyrosine phosphorylation of a novel lipid anchored docking protein, termed FRS2, that forms a complex with Grb2/Sos, thus linking FGF-receptor activation to the Ras/MAPK signaling pathway.
14. CyclinD/CDK4 (complex: CDK4, CCND1) down-regulates the activity of RB1 by phosphorylation at Ser780 (STRPPTLsPIPHIPR), Thr356 (DSFETQRtPRKSNLD), Ser788 (PIPHIPRsPYKFPSS), Thr826 (LPTPTKMtPRSRILV), Ser795 (SPYKFPSsPLRIPGG), Thr5 (tPRKTAAT).
  Evidence (PMID 23336272; Homo sapiens, breast cancer cell): Cyclin d1 is known to activate cdk4, which then phosphorylates the rb protein, leading to cell cycle progression.
  Evidence (PMID 9139732; in vitro): In summary, we have shown evidence that CDK4-cyclin D1 phosphorylates Thr5, Ser249, Thr252, Thr356, Thr373, Ser788, Ser795, Ser807, Ser811, and Thr826 of pRB.
  Evidence (PMID 9139732; Homo sapiens): We demonstrate that phosphorylation by either cdk2-cyclin a, which phosphorylates t821, or cdk4-cyclin d1, which phosphorylates threonine 826, can disable prb for subsequent binding of an lxcxe protein.
15. RB1 (Retinoblastoma-associated protein) down-regulates Proliferation (phenotype) (indirect).
  Evidence (PMID 21524151; Homo sapiens): Consistent with this, the magnitude of the response (i.e. the fraction of cells undergoing arrest) appears to diminish the closer the cells are to the time of S-phase entry. The existence of a time gap between full pRb phosphorylation and S-phase entry is also consistent with the notion that E2F, once released from pRb, transcriptionally activates factors needed for S-phase entry, a process which likely requires a significant amount of time.
16. RB1 down-regulates G1/S_transition (phenotype) (indirect).
  Evidence (PMID 21524151; Homo sapiens): In its hypophosphorylated state, pRb binds transcription factors of the E2F family which are required for cell cycle progression. As the level of CyclinD/Cdk4/6 complexes increases, pRb becomes phosphorylated and progression through G1 occurs. At a critical level of phosphorylation, E2F is released from pRb. This activates the transcription of CyclinE which complexes with Cdk2 to fully release pRb repression by further phosphorylation, establishing a positive feedback loop. E2F further promotes the transcription of S-phase genes. Thus, CyclinD/Cdk4/6 and CyclinE/Cdk2 together regulate S-phase entry via phosphorylating pRb, which controls pRb binding to E2F
17. RB1 down-regulates the activity of E2F1 by binding.
  Evidence (PMID 8255752; Homo sapiens): E2f binds rb. E2f activation domain is the target for rb-induced repression. Rb can silence the 57 residue e2f activation domain. Rb can mask e2f residues involved in the activation process, possibly by mimicking a component of the transcriptional machinery
18. PIK3CA (Phosphatidylinositol 4,5-bisphosphate 3-kinase catalytic subunit alpha isoform) down-regulates the activity of IRS1 (indirect).
  Evidence (PMID 11160134; Homo sapiens): Ly294002 or wortmannin were used to determine whether pi 3-kinasedependent pathways mediate ser307 phosphorylation during insulin/igf-1 or TNF-alpha Stimulation. As expected, the pi-3 kinase inhibitors ly294002 or wortmannin inhibited activation of pkb/akt in insulin or igf-1 stimulated 3t3-l1 preadipocytes, but were without effect on erk1/2. these results suggest that elements of the pi 3-kinase cascade mediate insulin/igf-1stimulated phosphorylation of ser307
19. PIK3CA up-regulates the activity of AKT (protein family) (indirect).
  Evidence (PMID 19573809; Homo sapiens, breast cancer cell): However, here we show through phosphoprotein profiling and functional genomic studies that many PIK3CA mutant cancer cell lines and human breast tumors exhibit only minimal AKT activation and a diminished reliance on AKT for anchorage-independent growth
20. PIK3CA up-regulates the activity of AKT (protein family) by phosphorylation.
  Evidence (PMID 12167717; Homo sapiens): PKB induction requires phosphorylation of two critical residues, threonine 308 in the activation loop and serine 473 near the carboxyl terminus. Membrane localization of PKB was found to be a primary determinant of serine 473 phosphorylation. PI3K activity was equally important for promoting phosphorylation of serine 473,
21. PIK3CA up-regulates Survival (phenotype) (indirect).
  Evidence (PMID 14665640; Chlorocebus aethiops, COS cell): Signal transduction pathways triggered by Tie2 have been extensively examined. Tyr-1101of Tie2 directly associates in a phosphotyrosine (pTyr)-dependent manner with the p85 regulatory subunit of phosphatidylinositol (PI) 3-kinase, which in turn activate PI 3-kinase, leading to cell motility and survival
22. GRB2 (Growth factor receptor-bound protein 2) up-regulates the activity of SOS1 by relocalization.
  Evidence (PMID 10570290; Homo sapiens, U-937 cell; GRB2 associated guanine nucleotide exchange factor Sos activates Ras through the exchange of GDP for GTP): Grb2 binds and activates sos, which then activates ras, and this activates p110 independently of p85.
  Evidence (PMID 8479541; Homo sapiens; GRB2 associated guanine nucleotide exchange factor Sos activates Ras through the exchange of GDP for GTP): Furthermore, our results indicate that the interaction domains of sos1 and grb2 have evolved so as to bind ligands not with maximal strength but with specificities and affinities that maintain cooperativity. Grb2 binds and activates sos, which then activates ras, and this activates p110 independently of p85.
  Evidence (PMID 23452850; Mus musculus, embryonic cell line; GRB2 associated guanine nucleotide exchange factor Sos activates Ras through the exchange of GDP for GTP): Interaction domains of sos1/grb2 are finely tuned for cooperative control of embryonic stem cell fate.
23. AKT (protein family: AKT1, AKT2, AKT3) up-regulates Proliferation (phenotype) (indirect).
  Evidence (PMID 24743741; Homo sapiens): Activation of PDGFRα stimulates proliferation of PDGFRα(+) cells through PI3K-Akt and MEK2-MAPK signaling pathways, and aberrant accumulation of PDGFRα(+) cells was conspicuous in muscles of patients with both genetic and non-genetic muscle diseases.
  Evidence (PMID 16982699; Mus musculus): Protein kinase B (PKB/Akt) is an important modulator of insulin signaling, cell proliferation, and survival. Using small interfering RNA duplexes in nontransformed mammalian cells, we show that only Akt1 is essential for cell proliferation
24. AKT (protein family) up-regulates the activity of MDM2 by phosphorylation at Ser188 (RKRHKSDsISLSFDE), Ser186 (RQRKRHKsDSISLSF), Ser166 (SSRRRAIsETEENSD).
  Evidence (PMID 15169778; Homo sapiens): Stabilization of mdm2 via decreased ubiquitination is mediated by protein kinase b/akt-dependent phosphorylationhere we show that pkb inhibits mdm2 self-ubiquitination via phosphorylation of mdm2 on ser(166) and ser(188)
  Evidence (PMID 11504915; Homo sapiens): Mitogen-induced activation of phosphatidylinositol 3-kinase (pi3-kinase) and its downstream target, the akt/pkb serine-threonine kinase, results in phosphorylation of mdm2 on serine 166 and serine 186. Phosphorylation on these sites is necessary for translocation of mdm2 from the cytoplasm into the nucleus.Both akt expression and serum treatment induced phosphorylation of mdm2 at ser186.
  Evidence (PMID 15169778; Homo sapiens): Stabilization of mdm2 via decreased ubiquitination is mediated by protein kinase b/akt-dependent phosphorylation.
25. AKT (protein family) down-regulates the activity of TSC (complex) by phosphorylation.
  Evidence (PMID 19593385; Mus musculus, 3T3-L1 cell): In examining the requirements for different Akt-mediated phosphorylation sites on TSC2, we find that only TSC2 mutants lacking all five previously identified Akt sites fully block insulin-stimulated mTORC1 signaling in reconstituted Tsc2 null cells, and this mutant also inhibits adipogenesis
26. AKT (protein family) up-regulates ESR1 by phosphorylation at Ser167 (GGRERLAsTNDKGSM), Ser106 (PLNSVSPsPLMLLHP), Ser118 (LHPPPQLsPFLQPHG), Ser104 (FPPLNSVsPSPLMLL).
  Evidence (PMID 11108261; Homo sapiens): Studies using mutants of er-alpha demonstrated that akt increased estrogen receptor activity through the amino-terminal activation function-1 (af-1). Serines s104 s106, s118, and s167 appear to play a role in the activation of er-alpha by akt.
27. AKT (protein family) down-regulates BRAF by phosphorylation at Ser428 (GPQRERKsSSSSEDR), Thr440 (EDRNRMKtLGRRDSS), Ser364 (FGQRDRSsSAPNVHI).
  Evidence (PMID 10869359; Homo sapiens): We show that phosphorylation of b-raf by akt occurs at multiple residues within its amino terminal regulatory domain, at both the conserved and unique phosphorylation sites. Akt phosphorylated b-raf on s364 and s428 to inactivate its kinase activity b-raf contains three akt consensus sites, table i. One site, ser364 is conserved with c-raf;however, two sites, ser428 and thr439, are unique to b-raf
28. AKT (protein family) up-regulates the activity of mTORC1 (complex) by phosphorylation.
  Evidence (PMID 19593385; Mus musculus, 3T3-L1 cell): In examining the requirements for different Akt-mediated phosphorylation sites on TSC2, we find that only TSC2 mutants lacking all five previously identified Akt sites fully block insulin-stimulated mTORC1 signaling in reconstituted Tsc2 null cells, and this mutant also inhibits adipogenesis
  Evidence (PMID 20138985; Homo sapiens, muscle, skeletal muscle, myotube): Pras40 is an insulin-regulated inhibitor of the mtorc1 protein kinase. Insulin stimulates akt/pkb-mediated phosphorylation of pras40, which prevents its inhibition of mtorc1 in cells and in vitro. Phosphorylation of pras40 on thr246 by pkb/akt facilitates efficient phosphorylation of ser183 by mtorc1.
29. AKT (protein family) up-regulates Survival (phenotype) (indirect).
  Evidence (PMID 16288293; Homo sapiens): Akt promotes both cell growth and cell survival by inactivating its downstream substrates including GSK3, BAD, FOXO and TSC2.
  Evidence (PMID 15526160; Homo sapiens, mast cell): c-Kit promotes survival via PI3-kinase-dependent activation of Akt and phosphorylation of Bad, a pro-apoptotic molecule, at S136 in vivo.
30. ESR1 (Estrogen receptor) represses the expression of CYP19A1 by transcriptional regulation.
  Evidence (PMID 11973645): By binding to S1, ERalpha down-regulates the aromatase promoter activity.
31. BRAF (Serine/threonine-protein kinase B-raf) down-regulates the activity of BRAF by phosphorylation at Ser467 (GQRIGSGsFGTVYKG), Ser465 (TVGQRIGsGSFGTVY), Ser614 (SHQFEQLsGSILWMA).
  Evidence (PMID 31929109; Homo sapiens): We previously identified that BRAFWT can autophosphorylate its P-loop (Ser-465/Ser-467) to inactivate itself in the absence of native substrate MEK
  Evidence (PMID 27345148; Homo sapiens, HEK-293T cell): The phosphorylation of S614 is mitogen inducible and the result of autophosphorylation. These data suggest that phosphorylation at this site is inhibitory, and part of the physiological shut-down mechanism of BRAF signalling.
32. BRAF up-regulates the activity of MEK1/2 (protein family) by phosphorylation.
  Evidence (PMID 21900390; Homo sapiens): BRAFV600E has been shown to initiate thyroid follicular cell transformation. The BRAFV600E mutation disrupts the hydrophobic interaction, enabling the BRAF kinase to fold into a catalytically active formation, resulting in an almost 500-fold increase in kinase activity. Mutant BRAF can dimerize and activate MEK without Ras activation.
  Evidence (PMID 8413257; in vitro): Raf-1 phosphorylation of MEK activated it, as judged by its ability to stimulate the phosphorylation of myelin basic protein by glutathione S-transferase-ERK1.
  Evidence (PMID 8131746; Mus musculus): Activation of mek family kinases requires phosphorylation of two conserved ser/thr residueserine residues 218 and 222 of human mek1 are the primary sites for phosphorylation by c-raf.
33. BRAF up-regulates MEK1/2 (protein family) by phosphorylation.
  Evidence (PMID 8668348; Homo sapiens): We show that, consequently, b-raf interacts with mek-1 and mek-2 with a better affinity than does c-raf-1, thus strengthening the notion that b-raf is a stronger mek activator than c-raf-l.
34. BRAF up-regulates the activity of ERK1/2 (protein family) (indirect).
  Evidence (PMID 21900390; Homo sapiens): RAF, a cytoplasmic serine-threonine protein kinase, is a member of the RAS-RAF-MEK-ERK cell-signaling pathway [also known as the MAP kinase (MAPK) pathway], and it plays an essential role in mediating cellular differentiation, proliferation, senescence, and survival in response to extracellular cues. Raf phosphorylates and activates MAP-ERK kinase (MEK), which phosphorylates and activates extracellular signal-regulated kinase (ERK).
35. MDM2 (E3 ubiquitin-protein ligase Mdm2) destabilizes RB1 by ubiquitination.
  Evidence (PMID 15577944; Homo sapiens): In this study, we found that Mdm2, a ubiquitin ligase for p53, promoted ubiquitin-dependent degradation of pRB
36. MDM2 destabilizes TP53 by ubiquitination.
  Evidence (PMID 10935507; Homo sapiens): Many posttranslational modifications of p53, such as phosphorylation, dephosphorylation, acetylation and ribosylation, have been shown to occur following cellular stress. Some of these modifications may activate the p53 protein, interfere with MDM2 binding and/or dictate cellular localization of p53.
  Evidence (PMID 22337874; Homo sapiens): The E3 ubiquitin ligase, MDM2, uses a dual-site mechanism to ubiquitinate and degrade the tumor suppressor protein p53, involving interactions with the N-terminal hydrophobic pocket and the acidic domain of MDM2.
  Evidence (PMID 23150757; Homo sapiens): Dual Roles of MDM2 in the Regulation of p53: Ubiquitination Dependent and Ubiquitination Independent Mechanisms of MDM2 Repression of p53 Activity
37. E2F1 (Transcription factor E2F1) up-regulates G1/S_transition (phenotype) (indirect).
  Evidence (PMID 21524151; Homo sapiens): In its hypophosphorylated state, pRb binds transcription factors of the E2F family which are required for cell cycle progression. As the level of CyclinD/Cdk4/6 complexes increases, pRb becomes phosphorylated and progression through G1 occurs. At a critical level of phosphorylation, E2F is released from pRb. This activates the transcription of CyclinE which complexes with Cdk2 to fully release pRb repression by further phosphorylation, establishing a positive feedback loop. E2F further promotes the transcription of S-phase genes. Thus, CyclinD/Cdk4/6 and CyclinE/Cdk2 together regulate S-phase entry via phosphorylating pRb, which controls pRb binding to E2F
38. SOS1 (Son of sevenless homolog 1) up-regulates KRAS as a guanine nucleotide exchange factor.
  Evidence (PMID 25624485; Homo sapiens; Ras proteins bind GDP/GTP and possess intrinsic GTPase activity.): Because the KRAS-GDP to KRAS-GTP transition catalyzed by the GEF, son of sevenless 1 (SOS1), represents the rate-limiting step for nucleotide exchange, disrupting the activating SOS1/KRAS protein interaction has also been the focus of drug development efforts
39. TSC (complex: TSC2, TSC1) down-regulates the activity of mTORC1 (complex) (indirect).
  Evidence (PMID 12271141; Homo sapiens, HEK-293 cell, U2-OS cell): These findings strongly implicate the tuberin-hamartin tumor suppressor complex as an inhibitor of mtor
40. TSC (complex) down-regulates the activity of RHEB as a GTPase-activating protein.
  Evidence (PMID 15340059; Homo sapiens): Tsc2 functions as a gap to inhibit rheb activity. Tsc2 displays gap (gtpase-activating protein) activity specifically towards the small g protein rheb and inhibits its ability to stimulate the mtor signaling pathway. It has recently been shown that tsc2 has gtpase-activating protein (gap) activity towards the ras family small gtpase rheb (ras homolog enriched in brain), and tsc1/2 antagonizes the mtor signaling pathway via stimulation of gtp hydrolysis of rheb.
41. mTORC1 (complex: MTOR, RPTOR, DEPTOR, AKT1S1, MLST8) up-regulates Proliferation (phenotype) (indirect).
  Evidence (PMID 15829723; Homo sapiens, skeletal muscle): Phosphorylation of mTOR by Akt leads to mTOR activation (40, 52) and the subsequent activation of p70S6K (47). This latter event has great potential importance for the promotion of muscle growth by the IGF-I/Akt/mTOR pathway, because p70S6k is a potent stimulator of protein synthesis that can be activated by increases in muscle contraction
  Evidence (PMID 20508131; Homo sapiens, HEK-293 cell): The mammalian target of rapamycin complex 1 (mTORC1) integrates mitogen and nutrient signals to control cell proliferation and cell size.
42. mTORC1 (complex) up-regulates the activity of mTORC1 (complex) by phosphorylation.
  Evidence (PMID 18372248; Mus musculus, NIH-3T3 cell): We propose that after mtorc1 kinase activation by upstream regulators, pras40 is phosphorylated directly by mtor, thus contributing to the relief of pras40-mediated substrate competition. We also find that mutation of ser-221 to ala increases the inhibitory activity of pras40 toward mtorc1.
43. mTORC1 (complex) up-regulates Cell_growth (phenotype) (indirect).
  Evidence (PMID 23863160; Homo sapiens): Cellular energy and nutrient status will dictate whether mTORC1 takes over and drives cell growth or conversely whether AMPK becomes active once again to drive consecutive waves of autophagy thorough ULK1.
44. KRAS (GTPase KRas) up-regulates PIK3CA by binding.
  Evidence (PMID 21779497; Homo sapiens): Grb2 binds and activates sos, which then activates ras, and this activates p110 independently of p85./it was also described that ras interacts with pi3k in a direct manner./lysine residue 227 is essential for the interaction of ras with pi3k phosphatidylinositol 3-kinase (pi3k) is one of the main effector pathways of ras, regulating cell growth, cell cycle entry, cell survival, cytoskeleton reorganization, and metabolism.
45. KRAS up-regulates the activity of BRAF by binding.
  Evidence (PMID 21779497; Homo sapiens): The raf family of proteins (raf-1, a-raf, and b-raf) is serine/threonine kinases that bind to the effector region of ras-gtp, thus inducing translocation of the protein to the plasma membrane. Once there, raf proteins are activated and phosphorylated by different protein kinases.
46. TP53 (Cellular tumor antigen p53) down-regulates Proliferation (phenotype) (indirect).
  Evidence (PMID 7667317; Homo sapiens, fibroblast): P53 controls both the G2/M and the G1 cell cycle checkpoints and mediates reversible growth arrest in human fibroblasts
47. TP53 increases the expression of MDM2 by transcriptional regulation (indirect).
  Evidence (PMID 7958853; Mus musculus): The p53 tumor suppressor protein trans-activates mdm2 itself, which is therefore considered a component of a p53 negative feedback loop.
48. RHEB (GTP-binding protein Rheb) up-regulates the activity of mTORC1 (complex).
  Evidence (PMID 19222999; Homo sapiens): Recent studies document that Rheb activates mTORC1 via direct, GTP-dependent interaction with the peptidyl-prolyl-cis/trans-isomerase FKBP38, which is proposed to act as an inhibitor of mTORC1.
  Evidence (PMID 19299511; Mus musculus, 3T3-L1 cell): These results suggest that Rheb induces alteration in the binding of 4E-BP1 with mTORC1 to regulate mTORC1 activation.
49. ERK1/2 (protein family: MAPK3, MAPK1) up-regulates Proliferation (phenotype) (indirect).
  Evidence (PMID 11602185; Homo sapiens, monocyte, skeletal muscle): The GM-CSF promoted cell survival and proliferation correlated with MEK-1 dependent ERK1/2, Elk-1 and CREB phosphorylation and Egr-1, c-Fos expression as well as with increased STAT-5, AP-1, c-Myb and NF-kappaB DNA-binding.
  Evidence (PMID 24743741; Homo sapiens): Activation of PDGFRα stimulates proliferation of PDGFRα(+) cells through PI3K-Akt and MEK2-MAPK signaling pathways, and aberrant accumulation of PDGFRα(+) cells was conspicuous in muscles of patients with both genetic and non-genetic muscle diseases.
  Evidence (PMID 20219869; Mus musculus): Furthermore, stimulation of myoblasts with CCL2, CCL3, or CCL4 was sufficient to induce phosphorylation and activation of ERK1/2. This outcome may be functionally important because ERK1/2 activation is a component of the pathway through which many mitogenic growth factors can stimulate cell proliferation.
  Evidence (PMID 19819937; Homo sapiens): In addition to the JAK2–STAT5 pathway, the Ras GTPase–extracellular signal-regulated kinase (Ras–ERK) pathway has also been implicated in signaling of IL-5 and is important for IL-5-dependent cell survival, proliferation and differentiation of eosinophils.
  Evidence (PMID 20219869; Homo sapiens, skeletal muscle): ERK1/2 activation is a component of the pathway through which many mitogenic growth factors can stimulate cell proliferation
50. ERK1/2 (protein family) down-regulates the activity of IRS1 by phosphorylation.
  Evidence (PMID 12510059; Homo sapiens; inferred from 70% family members): Insulin also activates jnk, erk, pkc and mtor, which induce the phosphorylation of irs1 on serine residues 307, 612 and 632 and inhibit its functions. Our results indicate that the insulin-stimulated degradation of irs-1 via the phosphatidylinositol 3-kinase pathway is in part dependent upon the ser(312) phosphorylation of irs-1.
51. ERK1/2 (protein family) down-regulates BRAF by phosphorylation at Thr401 (STTGLSAtPPASLPG).
  Evidence (PMID 21135229; Homo sapiens): We show that b-raf is a calcineurin substrate;among calcineurin target residues on b-raf is t401, a site of negative feedback phosphorylation by erk1/2. Blocking calcineurin activity in _ cells prevents dephosphorylation of b-raf t401 and decreases b-raf and erk1/2 activities.
52. ERK1/2 (protein family) up-regulates Survival (phenotype) (indirect).
  Evidence (PMID 15526160; Homo sapiens, mast cell): Numerous studies have implicated the critical importance of the Ras/Erk pathway in cell division and survival
  Evidence (PMID 11602185; Homo sapiens, monocyte, skeletal muscle): The GM-CSF promoted cell survival and proliferation correlated with MEK-1 dependent ERK1/2, Elk-1 and CREB phosphorylation and Egr-1, c-Fos expression as well as with increased STAT-5, AP-1, c-Myb and NF-kappaB DNA-binding.
53. ERK1/2 (protein family) down-regulates the activity of SOS1 by phosphorylation at Ser1197 (KAYSPRYsISDRTSI), Ser1132 (TLPHGPRsASVSSIS), Ser1167 (ESAPAESsPSKIMSK).
  Evidence (PMID 20724475; Homo sapiens, lung, breast): ERK activation was sufficient for the SOS1 phosphorylation and resulting inhibition of EGF-induced Ras activation. This result also showed that SOS1 could be phosphorylated by ERK in the absence of association with EGFR at the plasma membrane, which is a phosphotyrosine-dependent process.
  Evidence (PMID 8816480; Chlorocebus aethiops, COS cell): In this report, we describe the identification of five map kinase sites (s-1137, s-1167, s-1178, s-1193, and s-1197) on hsos1Replacing the MAP kinase phosphorylation sites with alanine residues results in an increase in the binding affinity of Grb2 to hSos1
54. ERK1/2 (protein family) acts, with unknown effect, on mTORC1 (complex) by phosphorylation.
  Evidence (PMID 21071439; Homo sapiens; inferred from 70% family members): We found three proline-directed residues within raptor, ser(8), ser(696), and ser(863), which are directly phosphorylated by erk1/2. Expression of phosphorylation-deficient alleles of raptor revealed that phosphorylation of these sites by erk1/2 normally promotes mtorc1 activity and signaling to downstream substrates, such as 4e-bp1.
55. ERK1/2 (protein family) up-regulates ESR1 by phosphorylation at Ser106 (PLNSVSPsPLMLLHP), Ser104 (FPPLNSVsPSPLMLL), Ser118 (LHPPPQLsPFLQPHG).
  Evidence (PMID 17615152; Homo sapiens, HeLa cell): In several estrogen response element-containing genes, the s118a mutation strongly reduced induction by e(2), and u0126 did not further reduce expression. Here, we show that serines 104 (s104) and 106 (s106) are also phosphorylated by mapk in vitro and upon stimulation of mapk activity in vivo.Phosphorylation at serines 104 and 106 by erk1/2 mapk is important for estrogen receptor-alpha activity
  Evidence (PMID 17615152; Homo sapiens, HeLa cell): In several estrogen response element-containing genes, the s118a mutation strongly reduced induction by e(2), and u0126 did not further reduce expression. Here, we show that serines 104 (s104) and 106 (s106) are also phosphorylated by mapk in vitro and upon stimulation of mapk activity in vivo.
56. ERK1/2 (protein family) up-regulates the activity of E2F1 by phosphorylation.
  Evidence (PMID 23616010; Homo sapiens): Erk also undergoes rapid translocation into the nucleus, where it phosphorylates and activates a variety of transcription factor targets, including sp1, e2f, elk-1, and ap1.
57. ERK1/2 (protein family) down-regulates the activity of BRAF by phosphorylation at Ser151 (VARSNPKsPQKPIVR).
  Evidence (PMID 21478863; Homo sapiens, melanoma cell): We show that overactivation of the MAPK pathway, induced by the oncogenic Ras in melanoma, induces constitutive phosphorylation of BRAF on Ser151 by ERK, which inhibits NRAS-BRAF interaction
58. ERK1/2 (protein family) down-regulates SOS1 by phosphorylation at Ser1193 (QPTSKAYsPRYSISD), Ser1178 (IMSKHLDsPPAIPPR).
  Evidence (PMID 20724475; Homo sapiens): ERK activation was sufficient for the SOS1 phosphorylation and resulting inhibition of EGF-induced Ras activation. This result also showed that SOS1 could be phosphorylated by ERK in the absence of association with EGFR at the plasma membrane, which is a phosphotyrosine-dependent process.
59. ERK1/2 (protein family) down-regulates the activity of MEK1/2 (protein family) by phosphorylation.
  Evidence (PMID 10567369; Homo sapiens, HEK-293 cell): An ERK2-binding site at the N terminus of MEK1 was reported to mediate their stable association. We examined the importance of this binding site in the feedback phosphorylation of mek1 on thr(292) and thr(386) by erk2
  Evidence (PMID 14993270; Chlorocebus aethiops, COS cell): We propose that activation of erk during adhesion creates a feedback system in which erk phosphorylates mek1 on t292, and this in turn blocks additional s298 phosphorylation in response to integrin signaling.
60. ERK1/2 (protein family) up-regulates the activity of JUN by phosphorylation.
  Evidence (PMID 23616010; Homo sapiens, SW-620 cell): The results revealed that PAR2-AP and FVIIa could upregulate c-Jun expression and c-Jun phosphorylation in SW620 cells in a time-dependent manner. The effect of FVIIa was significantly blocked by anti-TF and anti-PAR2 antibodies. Protein kinase C_ (PKC_) inhibitor safingol and extracellular signal-regulated kinase 1 and 2 (ERK1/2) inhibitor U0126 abrogated the activation of c-Jun
  Evidence (PMID 12509763; Homo sapiens, lung cancer cell line): Substrates for ERK1/2 include nuclear proteins such as C-JUN, this leads to activation of the AP-1 transcription factor, which is made up of FOS-JUN heterodimers.
61. ERK1/2 (protein family) down-regulates FGFR1 by phosphorylation at Ser777 (SMPLDQYsPSFPDTR).
  Evidence (PMID 23405013; Homo sapiens): Erk-mediated phosphorylation of fibroblast growth factor receptor 1 on ser777 inhibits signaling
62. MEK1/2 (protein family: MAP2K2, MAP2K1) down-regulates IRS1 by phosphorylation at Ser307 (TRRSRTEsITATSPA).
  Evidence (PMID 11160134; Homo sapiens, muscle): Thus, at least three kinases mediate phosphorylation of ser307, including jnk, serine kinases in the pi 3-kinase cascade that are activated byinsulinor igf-1, and mek1-sensitive kinase cascades during tnf-alfa stimulation.
63. MEK1/2 (protein family) up-regulates the activity of ERK1/2 (protein family) by phosphorylation.
  Evidence (PMID 11730323; Mus musculus): Raf proteins have been shown to phosphorylate and activate MAPKKs (MAP kinase kinases) called MEKs (MAPK or ERK kinases) which in turn phosphorylate and activate MAPKs (MAP kinases) called ERKs
64. MEK1/2 (protein family) down-regulates MEK1/2 (protein family) (indirect).
  Evidence (PMID 18481201; Homo sapiens): Pd98059, a specific inhibitor of mek in addition, immunoblot and immunostaining analysis revealed that phosphorylation of erk was increased by treatment with sb203580;whereas pd98059 increased the phosphorylation of p38, which implies a seesaw-like balance between erk and p38 phosphorylation.
65. MEK1/2 (protein family) up-regulates ERK1/2 (protein family) by phosphorylation.
  Evidence (PMID 11971971; Homo sapiens): Mapk1 is phosphorylated by map2k1/mek1 and map2k2/mek2 on thr-185 and tyr-187 in response to external stimuli like insulin or ngf. Both phosphorylations are required for activity.
66. JUN (Transcription factor Jun) up-regulates Proliferation (phenotype) (indirect).
  Evidence (PMID 9878062; Homo sapiens): Functional data suggest that c-Jun is not merely a target for activation by many of the extracellular stimuli, but that it plays a role in mediating the cellular response. In the case of growth control, three lines of evidence suggest that the transcription factor AP-1, which is composed of Fos–Jun and Jun–Jun dimers, mediates cell proliferation in response to external growth signals in the form of peptide growth factors.
67. JUN increases the expression of CYP19A1 by transcriptional regulation (indirect).
  Evidence (PMID 19022561; Homo sapiens, endometrial cancer cell line): We found that both SF1 and LRH1 can transcriptionally cooperate with the AP-1 family members c-JUN and c-FOS, known to be associated with enhanced proliferation of endometrial carcinoma cells, to further enhance activation of the STAR, HSD3B2, and CYP19A1 PII promoters.
68. FGFR1 (Fibroblast growth factor receptor 1) up-regulates the activity of FRS2 by phosphorylation at Tyr196 (AEEQVHTyVNTTGVQ).
  Evidence (PMID 25394172; Homo sapiens): As shown in xref , wild type FGFR1c phosphorylated FRS2α on tyrosine 196 whereas the V429E mutant did not.
  Evidence (PMID 9182757; Rattus norvegicus, L-6 myoblast cell): In this report, we demonstrate that FGF stimulation induces tyrosine phosphorylation of a novel lipid anchored docking protein, termed FRS2, that forms a complex with Grb2/Sos, thus linking FGF-receptor activation to the Ras/MAPK signaling pathway.
69. FGFR1 up-regulates MEK1/2 (protein family) (indirect).
  Evidence (PMID 12270934; Homo sapiens): Fibroblast growth factor-2 (FGF-2), in the presence of dexamethasone, isobutylmethylxanthine, and insulin, induces a prolonged activation of the MEK/ERK signaling pathway, which lasts for at least 12 h post-induction, and this activity is less sensitive to the MEK inhibitors
70. FGFR1 up-regulates FGFR1 by phosphorylation at Tyr280 (VEFMCKVySDPQPHI), Tyr766 (ALTSNQEyLDLSMPL), Tyr585 (PPGLEYCyNPSHNPE), Tyr730 (SNCTNELyMMMRDCW), Tyr463 (MLAGVSEyELPEDPR), Tyr307 (IGPDNLPyVQILKTA), Tyr154 (NRMPVAPyWTSPEKM), Tyr583 (RRPPGLEyCYNPSHN), Tyr605 (KDLVSCAyQVARGME), Tyr653 (RDIHHIDyYKKTTNG), Tyr654 (DIHHIDYyKKTTNGR).
  Evidence (PMID 12601080; Homo sapiens): Fgfr signaling is under the control of tyrosine phosphorylation to elicit activation of cellular signaling cascades. Ligand binding induces receptor dimerization and transphosphorylation. Fgfr1 contains eleven tyrosine residues (tyr154, tyr280, tyr307, tyr463, tyr585, tyr605, tyr653, tyr654, tyr730 and tyr766), some of which are directly involved regulating the activity of the receptor and others bind to activate substrates leading to the activation of various transduction pathways.
  Evidence (PMID 19224897; Rattus norvegicus): This second-stage autophosphorylation occurs on y583, in the kinase insert region (a noncatalytic sequence within the kinase domain), followed by autophosphorylation of y463 in the juxtamembrane region, y766 in the c-terminal tail, and y585 in the kinase insert region (1). The third-stage autophosphorylation takes place on the second tyrosine in the activation loop (y654), resulting in an additional 10-fold increase in the intrinsic tyrosine kinase activity of fgfr1.
  Evidence (PMID 8622701; Rattus norvegicus, L-6 myoblast cell, PC-12 cell): In this report, we describe the identification of six additional autophosphorylation sites (y-463, y-583, y-585, y-653, y-654 and y-730) on fgfr1.We have proposed that the role of the third stage of autophosphorylation is to enable the efficient tyrosine phosphorylation of substrate proteins that are physically bound to the receptor molecule by a maximally activated fgfr1
  Evidence (PMID 19224897; Rattus norvegicus): Autophosphorylation of Y653 is followed by the ordered autophosphorylation of several key tyrosine residues within binding sites for the SH2 or PTB domains of signaling proteins that bind to and are phosphorylated by activated FGFR1. This second-stage autophosphorylation occurs on Y583, in the kinase insert region (a noncatalytic sequence within the kinase domain), followed by autophosphorylation of Y463 in the juxtamembrane region, Y766 in the C-terminal tail, and Y585 in the kinase insert region
  Evidence (PMID 19224897; Rattus norvegicus, Rat-1 cell): This second-stage autophosphorylation occurs on Y583, in the kinase insert region (a noncatalytic sequence within the kinase domain), followed by autophosphorylation of Y463 in the juxtamembrane region, Y766 in the C-terminal tail, and Y585 in the kinase insert region
  Evidence (PMID 8443592; Homo sapiens): Tyrosine residues 154 and 307, which are in the extracellular domain of transmembrane receptor isoforms and are in an unusual sequence context for tyrosine phosphorylation, were also phosphorylated.
  Evidence (PMID 19224897; Rattus norvegicus): Furthermore, under conditions in which wild-type or mutant FGFR1 are overexpressed, Y463, Y583, Y585, and Y730 are dispensable for tyrosine phosphorylation of Shc, the mitogen-activated protein kinase (MAPK) response, and stimulation of FGFR1-mediated cell proliferation and differentiation
  Evidence (PMID 8622701; Rattus norvegicus, L-6 myoblast cell, PC-12 cell): In this report, we describe the identification of six additional autophosphorylation sites (y-463, y-583, y-585, y-653, y-654 and y-730) on fgfr1. We demonstrate that autophosphorylation on tyrosines 653 and 654 is important for activation of tyrosine kinase activity of fgfr1 and is therefore essential for fgfr1-mediated biological responses.
71. FGFR1 up-regulates the activity of PDPK1 by phosphorylation.
  Evidence (PMID 22195962; Homo sapiens): Y105 phosphorylation of PKM2, which is involved in FGFR1-regulated PDHK1 expression, appears to be an upstream event that precedes FGFR1-dependent phosphorylation and activation of PDHK1 in cancer cell metabolism.
72. PDPK1 (3-phosphoinositide-dependent protein kinase 1) up-regulates the activity of AKT (protein family) by phosphorylation at Thr308 (KDGATMKtFCGTPEY).
  Evidence (PMID 15718470; Homo sapiens): Akt/PKB activation requires the phosphorylation of Thr308 in the activation loop by the phosphoinositide-dependent kinase 1 (PDK1) and Ser473 within the carboxyl-terminal hydrophobic motif by an unknown kinase.
  Evidence (PMID 15743829; Homo sapiens): 3-phosphoinositide-dependent kinase 1 (PDK1) phosphorylates the activation loop of a number of protein serine/threonine kinases of the AGC kinase superfamily, including protein kinase B (PKB; also called Akt),
  Evidence (PMID 10226025; Rattus norvegicus, brain): Protein kinase B (PKB) is activated by phosphorylation of Thr308 and of Ser473. Thr308 is phosphorylated by the 3-phosphoinositide-dependent protein kinase-1 (PDK1) but the identity of the kinase that phosphorylates Ser473 (provisionally termed PDK2) is unknown.
  Evidence (PMID 9512493; Homo sapiens, muscle, skeletal muscle, myotube): The activation of PKBbeta and PKBamma by PDK11 was accompanied by the phosphorylation of the residues equivalent to Thr308 in PKBalpha, namely Thr309 (PKBbeta) and Thr305 (PKBgamma)
  Evidence (PMID 12808134; Mus musculus): Akt1 and akt2 are phosphorylated and activated by the protein kinase pdk1 at thr-308 or thr-309, respectively, in the activation t-loop, and further activation occurs through phosphorylation at ser-473 or ser-474, respectively. In this paper, we demonstrate that this is indeed the case, and report the purification and initial characterization of a 3 phosphoinositide-dependent protein kinase, pdk1, which activates pkb by phosphorylating it at thr308. Akt is directly phosphorylated and activated by pdk1. Akt/pkb activation requires the phosphorylation of thr308 in the activation loop by the phosphoinositide-dependent kinase 1 (pdk1).
73. PDPK1 up-regulates AKT (protein family) by phosphorylation.
  Evidence (PMID 21798082; Homo sapiens): Positive feedback involves mtorc2, which phosphorylates akt at serine 473, a phosphorylation required for maximum activation of akt in addition to phosphorylation at threonine 308 by pdk1.
74. PDPK1 up-regulates MEK1/2 (protein family) by phosphorylation.
  Evidence (PMID 15175348; Homo sapiens): The identified pdk1 phosphorylation sites in mek1 and mek2 are ser222 and ser226, respectively, and are known to be essential for full activation.
75. PDPK1 up-regulates the activity of MEK1/2 (protein family) by phosphorylation.
  Evidence (PMID 15175348; Homo sapiens, HEK-293 cell): In vitro kinase assay revealed that the direct targets of pdk1 in the mapk pathway were the upstream mapk kinases mek1 and mek2. The identified pdk1 phosphorylation sites in mek1 and mek2 are ser222 and ser226, respectively, and are known to be essential for full activation
76. PDPK1 destabilizes PDPK1 by phosphorylation at Ser241 (SKQARANsFVGTAQY).
  Evidence (PMID 12177059; in vitro): PDK1 kinase activity is negatively regulated by binding to 14-3-3 through the PDK1 autophosphorylation site Ser-241. PDK1 binds to 14-3-3 in vivo and in vitro through the residues surrounding the autophosphorylation site Ser-241 and that the association is achieved only when Ser-241 has been phosphorylated
77. PDPK1 up-regulates the activity of PDPK1 by phosphorylation at Ser241 (SKQARANsFVGTAQY).
  Evidence (PMID 11481331; Homo sapiens): In terms of the modulation of PDK1 activity by reversible phosphorylation, five pS sites have been identified on PDK1 in vivo, but only one of these sites, Ser-241 in the activation loop of PDK1, is essential for activity. It seems likely that PDK1 autophosphorylates itself on this residue.
  Evidence (PMID 10455013; Homo sapiens): Pdk1 is itself phosphorylated in vivo and whether phosphorylation plays a role in regulating its activity/ phosphorylation of ser-241 is essential for the activity of 3-phosphoinositide-dependent protein kinase-1
78. PDPK1 acts, with unknown effect, on PDPK1 by phosphorylation at Ser410 (GLPQRSGsNIEQYIH), Ser25 (VVLCSCPsPSMVRTQ), Ser396 (SSSSSSHsLSASDTG), Ser393 (MQVSSSSsSHSLSAS).
  Evidence (PMID 10455013; Homo sapiens): 3-phosphoinositide-dependent protein kinase-1 (pdk1) expressed in unstimulated 293 cells was phosphorylated at ser-25, ser-241, ser-393, ser-396 and ser-410 and the level of phosphorylation of each site was unaffected by stimulation with insulin-like growth factor-1. Mutation of ser-241 to ala abolished pdk1 activity, whereas mutation of the other phosphorylation sites individually to ala did not affect pdk1 activity

Genes: AKT1, AKT1S1, AKT2, AKT3, BRAF, CCND1, CDK4, CDKN2A, CYP19A1, DEPTOR, E2F1, ESR1, FGFR1, FRS2, GRB2, INSR, IRS1, JUN, KRAS, MAP2K1, MAP2K2, MAPK1, MAPK3, MDM2, MLST8, MTOR, PDPK1, PIK3CA, PTEN, RB1, RHEB, RPTOR, SOS1, TP53, TSC1, TSC2